Participants:
- indoxyl sulfate [indoxyl sulfate(1−)] (inside): CHEBI:144643; formula C8H6NO4S, charge -1; SMILES O=S(=O)([O-])Oc1c[nH]c2ccccc12
- ATP [ATP(4−)]: CHEBI:30616; formula C10H12N5O13P3, charge -4; SMILES Nc1ncnc2c1ncn2[C@@H]1O[C@H](COP(=O)([O-])OP(=O)([O-])OP(=O)([O-])[O-])[C@@H](O)[C@H]1O
- H2O [water]: CHEBI:15377; formula H2O, charge 0; SMILES O
- indoxyl sulfate [indoxyl sulfate(1−)] (outside): CHEBI:144643; formula C8H6NO4S, charge -1; SMILES O=S(=O)([O-])Oc1c[nH]c2ccccc12
- ADP [ADP(3−)]: CHEBI:456216; formula C10H12N5O10P2, charge -3; SMILES Nc1ncnc2c1ncn2[C@@H]1O[C@H](COP(=O)([O-])OP(=O)([O-])[O-])[C@@H](O)[C@H]1O
- phosphate [hydrogenphosphate]: CHEBI:43474; formula HO4P, charge -2; SMILES O=P([O-])([O-])O
- H(+) [hydron]: CHEBI:15378; formula H, charge 1; SMILES [H+]
Reaction SMILES (left to right): O=S(=O)([O-])OC1=CN/C2=C\C=C/C=C\12.NC1=NC=NC2=C1N=CN2[C@@H]1O[C@H](COP(=O)([O-])OP(=O)([O-])OP(=O)([O-])[O-])[C@@H](O)[C@H]1O.[H]O[H]>>O=S(=O)([O-])OC1=CN/C2=C\C=C/C=C\12.NC1=NC=NC2=C1N=CN2[C@@H]1O[C@H](COP(=O)([O-])OP(=O)([O-])[O-])[C@@H](O)[C@H]1O.O=P([O-])([O-])O.[H+]
Status: approved, transport across a membrane, chemically balanced.

Enzymes curated in Swiss-Prot (6 proteins, 6 organisms):
- Mus musculus (Mouse): Abcg2, Broad substrate specificity ATP-binding cassette transporter ABCG2 (Q7TMS5; physiological direction left-to-right; experimental; PMID:30042379)
- Bos taurus (Bovine): ABCG2, Broad substrate specificity ATP-binding cassette transporter ABCG2 (Q4GZT4; physiological direction left-to-right; by similarity)
- Homo sapiens (Human): ABCG2, Broad substrate specificity ATP-binding cassette transporter ABCG2 (Q9UNQ0; physiological direction left-to-right; by similarity)
- Macaca mulatta (Rhesus macaque): ABCG2, Broad substrate specificity ATP-binding cassette transporter ABCG2 (Q5MB13; physiological direction left-to-right; by similarity)
- Rattus norvegicus (Rat): Abcg2, Broad substrate specificity ATP-binding cassette transporter ABCG2 (Q80W57; physiological direction left-to-right; by similarity)
- Sus scrofa (Pig): ABCG2, Broad substrate specificity ATP-binding cassette transporter ABCG2 (Q8MIB3; physiological direction left-to-right; by similarity)

Literature: PMID:30042379

These participants make up RHEA:61332: indoxyl sulfate(in) + ATP + H2O = indoxyl sulfate(out) + ADP + phosphate + H(+)
